Pathway figure: Even simple diketone derivatives 24a-e presented a number of hurdles to cyclization, partly because of the presence of the very sensitive formyl group ()
Paper: Studies in Chlorin Chemistry. III. A Practical Synthesis of C,D-Ring Symmetric Chlorins of Potential Utility in Photodynamic Therapy. William G. O’Neal, et al. J Org Chem. ;71(9):3472-3480. PMC2587451, F9

Caption: Even simple diketone derivatives 24a-e presented a number of hurdles to cyclization, partly because of the presence of the very sensitive formyl group (). Formylpyrroles as a class are generally unstable to acids, a property that was especially pronounced with 24a-e. These substrates underwent rapid decomposition with even weakly acidic ammonium salts. In contrast, basic or neutral sources of ammonia cleanly afforded mixtures of hemiaminal intermediates 26, but these species were resistant to dehydration and easily reverted to diketones 24. Working with substrate 24b (R = Me) we eventually found that the combination of (NH4)2CO3/basic Al2O3 in CH3CN at 75 °C gave ~75% yields of the corresponding dihydrodipyrrin 13b, a significant improvement over Method B (cf. ). In analogous fashion diketone 24d (R = n-pentyl) afforded 13d in much improved yield (77%). However, the relatively unhindered substrate 24c (R = H) required special care. This material was susceptible to competing aldol condensation, and upon aminolysis at 75 °C gave predominantly the aldol product 27c (51%) along with only 18% of dihydrodipyrrin 13c. After further experimentation we found that the aldol pathway was greatly reduced by effecting aminolysis at RT for 24 hrs before briefly heating to 75°C, affording 13c in 58% yield along with 17% of 27c. However, 13c was still best prepared using conditions i (cf. ). Finally, we were surprised to find that the meso-Ph diketone 24a underwent significant decomposition upon attempted aminolysis, since in related examples the Ph-substituent appeared to have a stabilizing influence. In any event dihydrodipyrrin 13a was best prepared using conditions ii, as was the n-decyl derivative 13e (cf. ). All of these results are summarized in . Because of the unpredictable effect of meso-substituents R on substrate reactivity/stability a truly general synthesis of formyl derivatives 13 remains elusive. However, this investigation culminated in two complementary routes to these key intermediates that together are far more efficient than our original approach.
